FMR1: innate immunity interactions
Curated in InnateDB. Organism: Homo sapiens.

BMI1 physically associates with FMR1 (physical association). coimmunoprecipitation, epithelial cell, prostate gland, PMID 24457600